Kinetic measurements of one enzymatic reaction
Brevibacterium sp.: alcohol dehydrogenase (EC 1.1.1.1). Source: Purification and characterization of the alcohol dehydrogenase with a broad substrate specificity originated from 2-phenylethanol-assimilating Brevibacterium sp. KU 1309 (PMID 16243283).
  - forward direction; rate law Michaelis-Menten; pH 10.4, 25 °C; Km(2-Phenylpropionaldehyde) 0.000864 M

Reaction: NADH + H+ + 2-Phenylpropionaldehyde <-> NAD+ + 2-Phenylpropanol (SABIO-RK)